allantoin degradation to ureidoglycolate I (urea producing)

Organisms with evidence: Chlamydomonas reinhardtii Inferred from experiment [Piedras95], Saccharomyces cerevisiae
Source: MetaCyc

Reaction steps:
1. (S)-(+)-allantoin + H2O => H+ + allantoate (EC 3.5.2.5; ALLANTOINASE-RXN)
   enzyme: allantoinase, gene not recorded
   enzyme: allantoinase [Escherichia coli], encoded by allB (b0512); cofactors: Zn2+, Co2+; inhibited by L-dithiothreitol (competitive), Cu2+; located in cytosol
   enzyme: allantoinase [Saccharomyces cerevisiae], encoded by DAL1 (YIR027C)
   enzyme: allantoinase [Robinia pseudoacacia], encoded by RpALN
   enzyme: allantoinase [Arabidopsis thaliana], encoded by ALN; located in peroxisome
2. H2O + allantoate => (S)-ureidoglycolate + urea (EC 3.5.3.4; ALLANTOICASE-RXN)
   enzyme: allantoicase, gene not recorded; inhibited by Hg2+, Cu2+, (S)-ureidoglycolate (competitive)
   enzyme: allantoicase [Chlamydomonas reinhardtii], encoded by EZY3 (CHLRE_11g482650v5); cofactors: Mn2+; inhibited by glyoxylate (noncompetitive)
   enzyme: allantoicase [Saccharomyces cerevisiae], encoded by DAL2 (YIR029W); activated by urea-1-carboxylate
   enzyme: allantoicase [Pseudomonas aeruginosa], encoded by puuF

Genes (7): allB, DAL1, RpALN, ALN, EZY3, DAL2, puuF

Identifier: PWY-5697
Pathway class: Allantoin Degradation
Part of: allantoin degradation to glyoxylate I
Expected taxonomic range: Eukaryota; Bacteria
References: PMID 385448, 10860551

Summary:
Many organisms that degrade (S)-(+)-allantoin do so with the concomitant production of urea. There are two steps in which urea can form during allantoin degradation, and the first of them is the conversion of allantoate to S-ureidoglycolate (other organisms can perform this conversion with production of ammonia, see allantoin degradation to ureidoglycolate II (ammonia producing)). The enzyme responsible for this reaction is allantoicase, also known as allantoate amidinohydrolase.

The urea that is formed is usually broken down to ammonia, either directly, by the enzyme urease, or in two steps, via the intermediate urea-1-carboxylate (see Urea Degradation).
